MNXR158766: Steryl-Ester Acylhydrolase

Reaction: H(+) (MNXM1) + dodecanoate (MNXM402) + cholesterol (MNXM726122) = Cholesteryl laurate (MNXM45901) + H2O (WATER)
Mass and charge balanced.
Compounds:
- H(+) (MNXM1; mnx:PROTON), H, charge 1, SMILES [H+]
- dodecanoate (MNXM402; chebi:18262), C12H23O2, charge -1, SMILES CCCCCCCCCCCC(=O)[O-]
- cholesterol (MNXM726122; chebi:16113), C27H46O, charge 0, SMILES CC(C)CCC[C@@H](C)[C@H]1CC[C@H]2[C@@H]3CC=C4C[C@@H](O)CC[C@]4(C)[C@H]3CC[C@]12C
- Cholesteryl laurate (MNXM45901; chebi:183816), C39H68O2, charge 0, SMILES CCCCCCCCCCCC(=O)O[C@H]1CC[C@@]2(C)C(=CC[C@H]3[C@@H]4CC[C@H]([C@H](C)CCCC(C)C)[C@@]4(C)CC[C@@H]32)C1
- H2O (WATER; mnx:WATER), H2O, charge 0, SMILES [H]O[H]

The same reaction in each source database:
- BiGG HMR_3684 (Steryl-Ester Acylhydrolase): H+ + Chsterol c + Dodecanoate (n-C12:0) = H2O H2O + Cholest-5-En-3Beta-Yl Dodecanoate
- VMH HMR_3538: Water + Cholest-5-En-3Beta-Yl Dodecanoate => h + cholesterol + laurate
- VMH HMR_3684: Water + Cholest-5-En-3Beta-Yl Dodecanoate => h + cholesterol + laurate
